2-acetyllactic acid (Saccharomyces cerevisiae): relations recorded in KEGG
Pathway Commons derived these pairs by rule from the database's reactions. Any PMIDs belong to those reactions, and may not test the pair.

2-acetyllactic acid is used to produce 2,3-dihydroxy-3-methylbutanoic acid.